# C5x-C6a:N1y+*-*+O6a:C1y+O5x-C1c+O6a; N1y-N1x:C5x-*:C1y+C1y-C1y+C1y
KEGG reaction class RC01499 (atom-type changes at the reaction centre, the different atoms and the matched atoms)

## Substrate-product pairs
* Penicillin / Penicilloic acid
* Penicillin G / Benzylpenicilloic acid

## Reactions
* Penicillin G + H2O <=> Benzylpenicilloic acid (R04318)
* Penicillin + H2O <=> Penicilloic acid (R06363)

## Pathways
* Penicillin and cephalosporin biosynthesis (rn00311)
* Biosynthesis of secondary metabolites (rn01110)

## Orthologs
* beta-lactamase class C [EC:3.5.2.6] (K01467)
* beta-lactamase class A [EC:3.5.2.6] (K17836)
* metallo-beta-lactamase class B [EC:3.5.2.6] (K17837)
* beta-lactamase class D [EC:3.5.2.6] (K17838)
* beta-lactamase class A TEM [EC:3.5.2.6] (K18698)
* beta-lactamase class A SHV [EC:3.5.2.6] (K18699)
* beta-lactamase class A BlaZ [EC:3.5.2.6] (K18766)
* beta-lactamase class A CTX-M [EC:3.5.2.6] (K18767)
